Pathway figure: Lactate and the Lactate Dehydrogenase in Inflammatory Diseases and Major Risk Factors in COVID-19 Patients
Paper: The Lactate and the Lactate Dehydrogenase in Inflammatory Diseases and Major Risk Factors in COVID-19 Patients. G. S. Gupta. Inflammation. 2022 May 19 ;45(6):2091-2123. PMC9117991, F4
Candidate Homo sapiens genes, from OCR of the figure and alias matching: SLC2A1, SON, LDHA, LDHB, LDHC, SLC16A1, MCAT, MCPH1, MT1A, NTRK1

Caption: Lactate shutle ststem: In aerobic glycolytic pathway, glucose from the bloodstream enters the cell cytosol via the glucose transporter (GLUT) (1). In the cytosol glucose is broken down into pyruvate via the glycolytic process (2). While pyruvate enters the mitochondrion, allowing respiration and energy production (3) to continue in the TCA cycle, the cytosolic lactate, produced by the cytosolic LDH (4), is exported to the extracellular compartment via monocarboxylate transporter (MCT) (5), where it is redistributed to other functional sites. The cytosolic lactate also enters the mitochondria (6) and is converted to pyruvate in the presence of mitochondrial mLDH (7), forming the basis of the intracellular lactate shuttle system [].
